(GlcNAc)5 (Man)3 (Asn)1
KEGG glycan G05119

[Properties]
* Mass: 1502.4 (Asn)
* Composition: (GlcNAc)5 (Man)3 (Asn)1

[Cross-references]
* CCSD
* GlyTouCan: G71602GO
* JCGGDB: JCGG-STR020490
